MNXR187372: reaction in the MetaNetX namespace

Reaction: ssRNAs (MNXM733352) + H2O (WATER) = 2 Ribonucleoside-Monophosphates (MNXM737915)
Not balanced or not checked.
Compounds:
- ssRNAs (MNXM733352; seedM:cpd28540), C15H21O22P4*5, charge -4, SMILES [*]OP(=O)([O-])OC[C@H]1O[C@@H]([*])[C@H](O)[C@@H]1OP(=O)([O-])OC[C@H]1O[C@@H]([*])[C@H](O)[C@@H]1OP(=O)([O-])OC[C@H]1O[C@@H]([*])[C@H](O)[C@@H]1OP(=O)([O-])O[*]
- H2O (WATER; mnx:WATER), H2O, charge 0, SMILES [H]O[H]
- Ribonucleoside-Monophosphates (MNXM737915; seedM:cpd28108), C5H8O7P*, charge -2, SMILES [*][C@@H]1O[C@H](COP(=O)([O-])[O-])[C@@H](O)[C@H]1O

The same reaction in each source database:
- ModelSEED rxn47291: H2O + ssRNAs = 2 Ribonucleoside-Monophosphates
